2-Propanol
Drosophila melanogaster, Comparative Toxicogenomics Database, MeSH D019840

2-Propanol results in decreased activity of protein:
- Adh (PMID 6788040)

Interactions in context:
- ADH protein results in increased oxidation of 2-Propanol (PMID 11437916)
